Glycerol degradation via glycerol kinase pathway in Thermoanaerobacter sp. (strain X514)

Class: Polyol metabolism

Sub-pathway: sn-glycerol 3-phosphate from glycerol
Step 1 of 1: Glycerol kinase, gene glpK (Teth514_1020), UniProt B0K643, EC 2.7.1.30
  glycerol + ATP = sn-glycerol 3-phosphate + ADP + H(+) [RHEA:21644]
  Regulation: Activated by phosphorylation and inhibited by fructose 1,6-bisphosphate (FBP).
  Function: Key enzyme in the regulation of glycerol uptake and metabolism. Catalyzes the phosphorylation of glycerol to yield sn-glycerol 3-phosphate.
  Evidence for the pathway: by sequence model
